# superpathway of thiamin diphosphate biosynthesis I (THISYN-PWY)

Organism: Pseudomonas aeruginosa PAO1
Source: PAMDB

## Proteins
1-deoxy-D-xylulose-5-phosphate synthase (dxs, PA4044); Thiamine-monophosphate kinase (thiL, PA4051); Phosphomethylpyrimidine synthase (thiC, PA4973); Hydroxymethylpyrimidine/phosphomethylpyrimidine kinase (thiD, PA3975); tRNA sulfurtransferase (thiI, PA5118); ferredoxin I (fdxA, PA3621)

## Metabolites
Hydrogen ion; ADP; ATP; AMP; NADPH; NADP+; Water; diphosphate; Carbon dioxide; CO; formate; Dehydroglycine; pyruvate; L-Alanine; L-Cysteine; p-Cresol; L-Methionine; D-glyceraldehyde 3-phosphate; L-Tyrosine; 1-deoxy-D-xylulose 5-phosphate; 5'-Deoxyadenosine; 4-Amino-2-methyl-5-phosphomethylpyrimidine; 2-Methyl-4-amino-5-hydroxymethylpyrimidine diphosphate; thiamin phosphate; thiamin diphosphate; 5-amino-1-(5-phospho-β-D-ribosyl)imidazole; S-Adenosylmethionine; 2-((2R,5Z)-2-Carboxy-4-methylthiazol-5(2H)-ylidene)ethyl phosphate